A drug

Properties:
  Component: Sodium chloride, Water, Nitroglycerin

Efficacy:
  Physiological saline

This drug is Isotonic sodium chloride solution (JP18).
KEGG drug D05352

Classification:
  Therapeutic category of drugs in Japan > 3  Agents affecting metabolism > 33  Blood and body fluid agents > 331  Blood substitutes > 3311  Physiological salines
  Drugs listed in the Japanese Pharmacopoeia > Chemicals

Comment:
  0.9% Sodium chloride solution
  Therapeutic category: 3311
  Product: D05352<JP>
  Product (mixture): D08749<JP>

Cross-references:
  PubChem: 17398287
